Organism: Chromobacterium violaceum (strain ATCC 12472 / DSM 30191 / JCM 1249 / CCUG 213 / NBRC 12614 / NCIMB 9131 / NCTC 9757 / MK)

Sub-pathway: CoA from (R)-pantothenate
Step 1 of 5: Type III pantothenate kinase, gene coaX (CV_0487), UniProt Q7P0S9, EC 2.7.1.33
  (R)-pantothenate + ATP = (R)-4'-phosphopantothenate + ADP + H(+) [RHEA:16373]
  Cofactors: NH4(+), K(+)
  Location: Cytoplasm
  Function: Catalyzes the phosphorylation of pantothenate (Pan), the first step in CoA biosynthesis.
  Evidence for the pathway: by sequence model
Step 4 of 5: Phosphopantetheine adenylyltransferase, gene coaD (CV_1103), UniProt Q7NZ19, EC 2.7.7.3
  (R)-4'-phosphopantetheine + ATP + H(+) = 3'-dephospho-CoA + diphosphate [RHEA:19801]
  Cofactors: Mg(2+)
  Location: Cytoplasm
  Evidence for the pathway: by sequence model
Step 5 of 5: Dephospho-CoA kinase, gene coaE (CV_3825), UniProt Q7NRF7, EC 2.7.1.24
  3'-dephospho-CoA + ATP = ADP + CoA + H(+) [RHEA:18245]
  Location: Cytoplasm
  Function: Catalyzes the phosphorylation of the 3'-hydroxyl group of dephosphocoenzyme A to form coenzyme A.
  Evidence for the pathway: by sequence model

Pathway: coenzyme A biosynthesis (cofactor biosynthesis) in Chromobacterium violaceum (strain ATCC 12472 / DSM 30191 / JCM 1249 / CCUG 213 / NBRC 12614 / NCIMB 9131 / NCTC 9757 / MK).
